Y51A2D.13, Protein Y51A2D.13 (Caenorhabditis elegans)
=====================================================

Lipid-related gene in the LIPID MAPS Proteome Database (LMP008303). Gene ID 180213. UniProt Q9XXR6, Q8I4C7.

Synonyms: CELE_Y51A2D.13
GO function: catalytic activity (IEA)
Domains: Phospholipase D/Transphosphatidylase